7-benzyloxy-4-trifluoromethylcoumarin
Danio rerio, Comparative Toxicogenomics Database, MeSH C419147

Interactions in context:
- CYP1A protein affects the metabolism of 7-benzyloxy-4-trifluoromethylcoumarin (PMID 20599672)
- CYP1B1 protein affects the metabolism of 7-benzyloxy-4-trifluoromethylcoumarin (PMID 20599672)
- CYP1C1 protein affects the metabolism of 7-benzyloxy-4-trifluoromethylcoumarin (PMID 20599672)
- CYP1C2 protein affects the metabolism of 7-benzyloxy-4-trifluoromethylcoumarin (PMID 20599672)
